Allantoinase (allB, UniProt P77671)

Organism: Escherichia coli K-12
EC: 3.5.2.5
Copies in the complex: 4

Reactions catalysed:
(S)-(+)-allantoin + Water => Allantoic acid + Hydrogen Ion

Function:
Involved in allantoinase activity. Catalyzes the conversion of allantoin (5- ureidohydantoin) to allantoic acid by hydrolytic cleavage of the five-member hydantoin ring.